dihydroactinidiolide
Mus musculus, Comparative Toxicogenomics Database, MeSH C010711

Interactions in context:
- dihydroactinidiolide inhibits the reaction [Scopolamine results in increased activity of ACHE protein] (PMID 34371027)
- dihydroactinidiolide inhibits the reaction [Scopolamine results in increased expression of BAX protein] (PMID 34371027)
- dihydroactinidiolide inhibits the reaction [Scopolamine results in decreased expression of BCL2 protein] (PMID 34371027)
- dihydroactinidiolide inhibits the reaction [Scopolamine results in decreased expression of BDNF mRNA] (PMID 34371027)
- dihydroactinidiolide inhibits the reaction [Scopolamine results in increased activity of CASP3 protein] (PMID 34371027)
- dihydroactinidiolide inhibits the reaction [Scopolamine results in decreased activity of CAT protein] (PMID 34371027)
- dihydroactinidiolide inhibits the reaction [Scopolamine results in decreased expression of SYP mRNA] (PMID 34371027)

Effects on cell and tissue processes:
- dihydroactinidiolide inhibits the reaction [[Scopolamine affects detection of oxidative stress] which results in increased abundance of Nitrites], in Brain (PMID 34371027)
- dihydroactinidiolide inhibits the reaction [[Scopolamine affects detection of oxidative stress] which results in increased abundance of Thiobarbituric Acid Reactive Substances], in Brain (PMID 34371027)
- dihydroactinidiolide inhibits the reaction [[Scopolamine affects detection of oxidative stress] which results in increased protein oxidation], in Brain (PMID 34371027)
- dihydroactinidiolide inhibits the reaction [[Scopolamine affects glutathione metabolic process] which results in decreased abundance of Glutathione], in Brain (PMID 34371027)
- dihydroactinidiolide inhibits the reaction [Scopolamine affects learning] (PMID 34371027)
- dihydroactinidiolide inhibits the reaction [Scopolamine affects memory] (PMID 34371027)
- dihydroactinidiolide inhibits the reaction [Scopolamine results in decreased superoxide dismutase activity], in Brain (PMID 34371027)
